Olfr814 (MGI:MGI:3030648)
GO-CAM causal activity model. Organism: Mus musculus.

Annotated activities:
- Or6c70 acts causally upstream of or within G protein-coupled receptor signaling pathway [PMID 14611657]
- Or6c70 acts causally upstream of or within sensory perception of smell [PMID 14611657]
- Or6c70 has olfactory receptor activity [PMID 14611657]
Other statements:
- Or6c70 (located in membrane) [PMID 14611657]